RHEA:72463: L-threonyl-[protein] + NAD(+) = O-(ADP-D-ribosyl)-L-threonyl-[protein] + nicotinamide + H(+)

Participants:
- L-threonyl-[protein]: GENERIC:11060; reactive part L-threonine residue (CHEBI:30013)
- NAD(+) [NAD(1−)]: CHEBI:57540; formula C21H26N7O14P2, charge -1; SMILES NC(=O)c1ccc[n+]([C@@H]2O[C@H](COP(=O)([O-])OP(=O)([O-])OC[C@H]3O[C@@H](n4cnc5c(N)ncnc54)[C@H](O)[C@@H]3O)[C@@H](O)[C@H]2O)c1
- O-(ADP-D-ribosyl)-L-threonyl-[protein]: GENERIC:18113; reactive part O-(ADP-D-ribosyl)-L-threonine residue (CHEBI:192363)
- nicotinamide: CHEBI:17154; formula C6H6N2O, charge 0; SMILES NC(=O)c1cccnc1
- H(+) [hydron]: CHEBI:15378; formula H, charge 1; SMILES [H+]
Reaction SMILES (left to right): *N[C@H](C(*)=O)[C@@H](C)O.NC(=O)C1=CC=C[N+]([C@@H]2O[C@H](COP(=O)([O-])OP(=O)([O-])OC[C@H]3O[C@@H](N4C=NC5=C4N=CN=C5N)[C@H](O)[C@@H]3O)[C@@H](O)[C@H]2O)=C1>>*N[C@H](C(*)=O)[C@@H](C)OC1O[C@H](COP(=O)([O-])OP(=O)([O-])OC[C@H]2O[C@@H](N3C=NC4=C3N=CN=C4N)[C@H](O)[C@@H]2O)[C@@H](O)[C@H]1O.NC(=O)C1=CC=CN=C1.[H+]
Status: approved, chemically balanced.

Enzymes curated in Swiss-Prot (10 proteins, 10 organisms):
- Chromobacterium violaceum (strain ATCC 12472 / DSM 30191 / JCM 1249 / CCUG 213 / NBRC 12614 / NCIMB 9131 / NCTC 9757 / MK): cteC, NAD(+)--protein-threonine ADP-ribosyltransferase (Q7NY09; physiological direction left-to-right; experimental; PMID:32330457)
- Homo sapiens (Human): PARP1, Poly [ADP-ribose] polymerase 1 (P09874; physiological direction left-to-right; experimental; PMID:40913147)
- Bos taurus (Bovine): PARP1, Poly [ADP-ribose] polymerase 1 (P18493; physiological direction left-to-right; by similarity)
- Cricetulus griseus (Chinese hamster) (Cricetulus barabensis griseus): PARP1, Poly [ADP-ribose] polymerase 1 (Q9R152; physiological direction left-to-right; by similarity)
- Danio rerio (Zebrafish) (Brachydanio rerio): parp1, Poly [ADP-ribose] polymerase 1 (Q5RHR0; physiological direction left-to-right; by similarity)
- Gallus gallus (Chicken): PARP1, Poly [ADP-ribose] polymerase 1 (P26446; physiological direction left-to-right; by similarity)
- Mus musculus (Mouse): Parp1, Poly [ADP-ribose] polymerase 1 (P11103; physiological direction left-to-right; by similarity)
- Oncorhynchus masou (Cherry salmon) (Masu salmon): parp1, Poly [ADP-ribose] polymerase 1 (Q08824; physiological direction left-to-right; by similarity)
- Rattus norvegicus (Rat): Parp1, Poly [ADP-ribose] polymerase 1 (P27008; physiological direction left-to-right; by similarity)
- Xenopus laevis (African clawed frog): parp1, Poly [ADP-ribose] polymerase 1 (P31669; physiological direction left-to-right; by similarity)

Literature: PMID:32330457
